Pathway figure: In Silico Analysis of the L
Paper: Metabolic, Genomic, and Biochemical Analyses of Glandular Trichomes from the Wild Tomato Species Lycopersicon hirsutum Identify a Key Enzyme in the Biosynthesis of Methylketones. Eyal Fridman, et al. Plant Cell. 2005 Apr;17(4):1252-1267. PMC1088000, F4
Automatic matches of the figure's words to Homo sapiens gene names (unchecked): ACY1, F5, C7

Caption: In Silico Analysis of the L. hirsutum Leaf Glandular Trichome EST Databases.(A) Analysis of the enzymes of the fatty acid biosynthesis pathway. The frequencies of specific cDNAs encoding each enzyme (labeled A to F) and the ACP are in parentheses (number per 10,000 ESTs; the number to the left of the diagonal is for PI126449; the number to the right is for LA1777). A, acetyl-CoA carboxylase; B, malonyl-CoA:ACP transacylase; CI, β-ketoacyl-ACP synthase I; CIII, β-ketoacyl-ACP synthase III; D, β-ketoacyl-ACP reductase; E, β-hydroxyacyl-ACP dehydratase; F, enoyl-ACP reductase. The total number of ESTs in accession PI126449 is ∼5500, and the total number of ESTs in accession LA1777 is ∼2500.(B) Analysis of the peroxisomal core enzymes of the β-oxidation of saturated fatty acids. The frequencies of ESTs (number per 10,000 ESTs) encoding each enzyme (labeled A to C) are in parentheses (left number, PI126449; right number, LA1777). A, acyl-CoA oxidase; B, multifunctional protein, with BI-2-trans-enoyl-CoA hydratase and BII-l-β-hydroxyacyl-CoA dehydrogenase; C, β-ketoacyl-CoA thiolase.
